Papaverine
KEGG drug group DG00043

[Members]
- D07425  Papaverine (BAN)
- D02218  Papaverine hydrochloride (JP18/USP)  <JP>
- D07439  Papaverine sulfate

[Comment]
- ATC code: A03AD01 G04BE02
